An enzyme

[Reaction]
ATP + a fatty acid = ADP + a fatty acyl phosphate (overall reaction)
(1a) ATP + a fatty acid-[fatty acid-binding protein] = ADP + a fatty acyl phosphate-[fatty acid-binding protein]
(1b) a fatty acyl phosphate-[fatty acid-binding protein] + a fatty acid = a fatty acyl phosphate + a fatty acid-[fatty acid-binding protein]

[Reactions in KEGG]
ATP + Fatty acid <=> ADP + Acyl phosphate (R12793)

[Substrates]
ATP; fatty acid; fatty acid-[fatty acid-binding protein]; fatty acyl phosphate-[fatty acid-binding protein]

[Products]
ADP; fatty acyl phosphate; fatty acyl phosphate-[fatty acid-binding protein]; fatty acid-[fatty acid-binding protein]

The enzyme described above: fatty acid kinase
EC 2.7.2.18
Class: Transferases > Transferring phosphorus-containing groups > Phosphotransferases with a carboxy group as acceptor
Systematic name: ATP:fatty acid 1-phosphotransferase
Also called: fakAB (gene names)

[Comment]
The enzyme is a dimeric complex consisting of an ATP-binding protein (FakA) and a fatty acid-binding protein (FakB). The first step in the reaction is the binding of FakB (with a bound fatty acid) to FakA. The fatty acid bound to FakB is then phosphorylated by FakA, and the fatty acyl phosphate-bound FakB is released from the complex. In the presence of an exchangeable fatty acid pool in the cell membrane, the fatty acy phosphate bound to FakB exchanges with a fatty acid to regenerate the substrate for FakA. The system is widespread in Gram-positive bacteria, with most strains possessing a single FakA protein along with multiple FakB subunits that differ in their specificity towards fatty acid substrates.

[Orthologs]
fatty acid kinase (fakA, K07030)

[History]
EC 2.7.2.18 created 2021

[References]
Parsons JB et al. Incorporation of extracellular fatty acids by a fatty acid kinase-dependent pathway in Staphylococcus aureus. Mol Microbiol 92:234-45 (2014) PMID:24673884
Parsons JB et al. Identification of a two-component fatty acid kinase responsible for host fatty acid incorporation by Staphylococcus aureus. Proc Natl Acad Sci U S A 111:10532-7 (2014) PMID:25002480
Broussard TC et al. Biochemical Roles for Conserved Residues in the Bacterial Fatty Acid-binding Protein Family. J Biol Chem 291:6292-303 (2016) PMID:26774272
